Reaction: UDP-alpha-D-glucose:pelargonidin-3-O-beta-D-glucoside 5-O-glucosyltransferase
KEGG reaction R07874

Equation
Pelargonidin 3-O-glucoside + UDP-glucose <=> Pelargonin + UDP

Compounds
UDP (C00015, C9H14N2O12P2)
UDP-glucose (C00029, C15H24N2O17P2)
Pelargonin (C08725, C27H31O15)
Pelargonidin 3-O-glucoside (C12137, C21H21O10)

Substrate-product pairs
UDP / UDP-glucose (RC00005)
Pelargonin / Pelargonidin 3-O-glucoside (RC00171)

Pathways
Anthocyanin biosynthesis (map00942)

Enzymes
anthocyanidin 3-O-glucoside 5-O-glucosyltransferase (EC 2.4.1.298)

Orthologs
anthocyanidin 3-O-glucoside 5-O-glucosyltransferase (UGT75C1, K12338): Arabidopsis AT4G14090
